RHEA:69564: 3 L-isoleucine + L-asparagine + L-histidine + L-lysine + L-ornithine + L-leucine + L-cysteine + L-aspartate + L-phenylalanine + L-glutamate + 12 ATP = bacitracin A + 12 AMP + 12 diphosphate + H2O + 12 H(+)

Left side:
- 3 x L-isoleucine [L-isoleucine zwitterion]: CHEBI:58045; formula C6H13NO2, charge 0; SMILES CC[C@H](C)[C@H]([NH3+])C(=O)[O-]
- L-asparagine [L-asparagine zwitterion]: CHEBI:58048; formula C4H8N2O3, charge 0; SMILES NC(=O)C[C@H]([NH3+])C(=O)[O-]
- L-histidine [L-histidine zwitterion]: CHEBI:57595; formula C6H9N3O2, charge 0; SMILES [NH3+][C@@H](Cc1c[nH]cn1)C(=O)[O-]
- L-lysine [L-lysinium(1+)]: CHEBI:32551; formula C6H15N2O2, charge 1; SMILES [NH3+]CCCC[C@H]([NH3+])C(=O)[O-]
- L-ornithine [L-ornithinium(1+)]: CHEBI:46911; formula C5H13N2O2, charge 1; SMILES [NH3+]CCC[C@H]([NH3+])C(=O)[O-]
- L-leucine [L-leucine zwitterion]: CHEBI:57427; formula C6H13NO2, charge 0; SMILES CC(C)C[C@H]([NH3+])C(=O)[O-]
- L-cysteine [L-cysteine zwitterion]: CHEBI:35235; formula C3H7NO2S, charge 0; SMILES [NH3+][C@@H](CS)C(=O)[O-]
- L-aspartate [L-aspartate(1−)]: CHEBI:29991; formula C4H6NO4, charge -1; SMILES [NH3+][C@@H](CC(=O)[O-])C(=O)[O-]
- L-phenylalanine [L-phenylalanine zwitterion]: CHEBI:58095; formula C9H11NO2, charge 0; SMILES [NH3+][C@@H](Cc1ccccc1)C(=O)[O-]
- L-glutamate [L-glutamate(1−)]: CHEBI:29985; formula C5H8NO4, charge -1; SMILES [NH3+][C@@H](CCC(=O)[O-])C(=O)[O-]
- 12 x ATP [ATP(4−)]: CHEBI:30616; formula C10H12N5O13P3, charge -4; SMILES Nc1ncnc2c1ncn2[C@@H]1O[C@H](COP(=O)([O-])OP(=O)([O-])OP(=O)([O-])[O-])[C@@H](O)[C@H]1O
Right side:
- bacitracin A [bacitracin A zwitterion]: CHEBI:184381; formula C66H103N17O16S, charge 0; SMILES CC[C@H](C)[C@H]([NH3+])C1=N[C@H](C(=O)N[C@@H](CC(C)C)C(=O)N[C@H](CCC(=O)[O-])C(=O)N[C@H](C(=O)N[C@H]2CCCCNC(=O)[C@H](CC(N)=O)NC(=O)[C@@H](CC(=O)[O-])NC(=O)[C@H](Cc3c[nH]cn3)NC(=O)[C@@H](Cc3ccccc3)NC(=O)[C@H]([C@@H](C)CC)NC(=O)[C@@H](CCC[NH3+])NC2=O)[C@@H](C)CC)CS1
- H2O [water]: CHEBI:15377; formula H2O, charge 0; SMILES O
- 12 x AMP [adenosine 5'-monophosphate(2−)]: CHEBI:456215; formula C10H12N5O7P, charge -2; SMILES Nc1ncnc2c1ncn2[C@@H]1O[C@H](COP(=O)([O-])[O-])[C@@H](O)[C@H]1O
- 12 x diphosphate [diphosphate(3−)]: CHEBI:33019; formula HO7P2, charge -3; SMILES O=P([O-])([O-])OP(=O)([O-])O
- 12 x H(+) [hydron]: CHEBI:15378; formula H, charge 1; SMILES [H+]
Reaction SMILES (left to right): CC[C@H](C)[C@H]([NH3+])C(=O)[O-].CC[C@H](C)[C@H]([NH3+])C(=O)[O-].CC[C@H](C)[C@H]([NH3+])C(=O)[O-].NC(=O)C[C@H]([NH3+])C(=O)[O-].[NH3+][C@@H](CC1=CNC=N1)C(=O)[O-].[NH3+]CCC[C@H]([NH3+])C(=O)[O-].[NH3+]CCCC[C@H]([NH3+])C(=O)[O-].CC(C)C[C@H]([NH3+])C(=O)[O-].[NH3+][C@@H](CS)C(=O)[O-].[NH3+][C@@H](CC(=O)[O-])C(=O)[O-].[NH3+][C@@H](CC1=CC=CC=C1)C(=O)[O-].[NH3+][C@@H](CCC(=O)[O-])C(=O)[O-].NC1=NC=NC2=C1N=CN2[C@@H]1O[C@H](COP(=O)([O-])OP(=O)([O-])OP(=O)([O-])[O-])[C@@H](O)[C@H]1O.NC1=NC=NC2=C1N=CN2[C@@H]1O[C@H](COP(=O)([O-])OP(=O)([O-])OP(=O)([O-])[O-])[C@@H](O)[C@H]1O.NC1=NC=NC2=C1N=CN2[C@@H]1O[C@H](COP(=O)([O-])OP(=O)([O-])OP(=O)([O-])[O-])[C@@H](O)[C@H]1O.NC1=NC=NC2=C1N=CN2[C@@H]1O[C@H](COP(=O)([O-])OP(=O)([O-])OP(=O)([O-])[O-])[C@@H](O)[C@H]1O.NC1=NC=NC2=C1N=CN2[C@@H]1O[C@H](COP(=O)([O-])OP(=O)([O-])OP(=O)([O-])[O-])[C@@H](O)[C@H]1O.NC1=NC=NC2=C1N=CN2[C@@H]1O[C@H](COP(=O)([O-])OP(=O)([O-])OP(=O)([O-])[O-])[C@@H](O)[C@H]1O.NC1=NC=NC2=C1N=CN2[C@@H]1O[C@H](COP(=O)([O-])OP(=O)([O-])OP(=O)([O-])[O-])[C@@H](O)[C@H]1O.NC1=NC=NC2=C1N=CN2[C@@H]1O[C@H](COP(=O)([O-])OP(=O)([O-])OP(=O)([O-])[O-])[C@@H](O)[C@H]1O.NC1=NC=NC2=C1N=CN2[C@@H]1O[C@H](COP(=O)([O-])OP(=O)([O-])OP(=O)([O-])[O-])[C@@H](O)[C@H]1O.NC1=NC=NC2=C1N=CN2[C@@H]1O[C@H](COP(=O)([O-])OP(=O)([O-])OP(=O)([O-])[O-])[C@@H](O)[C@H]1O.NC1=NC=NC2=C1N=CN2[C@@H]1O[C@H](COP(=O)([O-])OP(=O)([O-])OP(=O)([O-])[O-])[C@@H](O)[C@H]1O.NC1=NC=NC2=C1N=CN2[C@@H]1O[C@H](COP(=O)([O-])OP(=O)([O-])OP(=O)([O-])[O-])[C@@H](O)[C@H]1O>>CC[C@H](C)[C@H]([NH3+])C1=N[C@H](C(=O)N[C@@H](CC(C)C)C(=O)N[C@H](CCC(=O)[O-])C(=O)N[C@H](C(=O)N[C@H]2CCCCNC(=O)[C@H](CC(N)=O)NC(=O)[C@@H](CC(=O)[O-])NC(=O)[C@H](CC3=CNC=N3)NC(=O)[C@@H](CC3=CC=CC=C3)NC(=O)[C@H]([C@@H](C)CC)NC(=O)[C@@H](CCC[NH3+])NC2=O)[C@@H](C)CC)CS1.NC1=NC=NC2=C1N=CN2[C@@H]1O[C@H](COP(=O)([O-])[O-])[C@@H](O)[C@H]1O.NC1=NC=NC2=C1N=CN2[C@@H]1O[C@H](COP(=O)([O-])[O-])[C@@H](O)[C@H]1O.NC1=NC=NC2=C1N=CN2[C@@H]1O[C@H](COP(=O)([O-])[O-])[C@@H](O)[C@H]1O.NC1=NC=NC2=C1N=CN2[C@@H]1O[C@H](COP(=O)([O-])[O-])[C@@H](O)[C@H]1O.NC1=NC=NC2=C1N=CN2[C@@H]1O[C@H](COP(=O)([O-])[O-])[C@@H](O)[C@H]1O.NC1=NC=NC2=C1N=CN2[C@@H]1O[C@H](COP(=O)([O-])[O-])[C@@H](O)[C@H]1O.NC1=NC=NC2=C1N=CN2[C@@H]1O[C@H](COP(=O)([O-])[O-])[C@@H](O)[C@H]1O.NC1=NC=NC2=C1N=CN2[C@@H]1O[C@H](COP(=O)([O-])[O-])[C@@H](O)[C@H]1O.NC1=NC=NC2=C1N=CN2[C@@H]1O[C@H](COP(=O)([O-])[O-])[C@@H](O)[C@H]1O.NC1=NC=NC2=C1N=CN2[C@@H]1O[C@H](COP(=O)([O-])[O-])[C@@H](O)[C@H]1O.NC1=NC=NC2=C1N=CN2[C@@H]1O[C@H](COP(=O)([O-])[O-])[C@@H](O)[C@H]1O.NC1=NC=NC2=C1N=CN2[C@@H]1O[C@H](COP(=O)([O-])[O-])[C@@H](O)[C@H]1O.O=P([O-])([O-])OP(=O)([O-])O.O=P([O-])([O-])OP(=O)([O-])O.O=P([O-])([O-])OP(=O)([O-])O.O=P([O-])([O-])OP(=O)([O-])O.O=P([O-])([O-])OP(=O)([O-])O.O=P([O-])([O-])OP(=O)([O-])O.O=P([O-])([O-])OP(=O)([O-])O.O=P([O-])([O-])OP(=O)([O-])O.O=P([O-])([O-])OP(=O)([O-])O.O=P([O-])([O-])OP(=O)([O-])O.O=P([O-])([O-])OP(=O)([O-])O.O=P([O-])([O-])OP(=O)([O-])O.[H]O[H].[H+].[H+].[H+].[H+].[H+].[H+].[H+].[H+].[H+].[H+].[H+].[H+]
Status: approved, chemically balanced.

Literature: PMID:9427658, PMID:2646292, PMID:1204607
